Curated chemical-gene interactions, Comparative Toxicogenomics Database
Organism: Homo sapiens

The compound results in increased activity of protein:
- CASP2, CASP3, CASP8, CASP9 (PMID 23826121)

The compound results in increased expression of protein:
- NTRK3 (PMID 23826121)

Effects on cell and tissue processes:
- the compound results in decreased cell population proliferation, in Brain, Cell Line, Tumor (PMID 23826121)

Compound: CFM 1 (MeSH C119032)
